N-terminal-L-valine (cpd36166) in ModelSEED biochemistry

formula C5H11NOR, charge 1; SMILES *C(=O)[C@@H]([NH3+])C(C)C

Synonyms: (2S)-2-ammonio-3-methylbutanoyl; (2S)-2-azaniumyl-3-methylbutanoyl; L-valyl(1+); L-valyl(1+) group; N-terminal L-valine residue; a [protein] N-terminal L-valine; an N-terminal L-valyl-[protein]

MetaCyc N-terminal-L-valine; ChEBI 64741

Formed in:
- H2O + L-methionyl-L-valyl-Protein <=> L-Methionine + N-terminal-L-valine (rxn40848, EC 3.4.11.18)
Consumed in:
- Acetyl-CoA + N-terminal-L-valine <=> CoA + H+ (rxn45279)